MNXR192506: p-diphenol oxidase

Reaction: 4 benzosemiquinone (MNXM1107635) + 2 H2O (WATER) = 4 hydroquinone (MNXM376) + O2 (MNXM735438)
Mass and charge balanced.
Compounds:
- benzosemiquinone (MNXM1107635; chebi:17977), C6H5O2, charge 0, SMILES [O]C1=CC=C(O)C=C1
- H2O (WATER; mnx:WATER), H2O, charge 0, SMILES [H]O[H]
- hydroquinone (MNXM376; chebi:17594), C6H6O2, charge 0, SMILES OC1=CC=C(O)C=C1
- O2 (MNXM735438; chebi:15379), O2, charge 0, SMILES O=O
EC numbers: 1.10.3.2 (laccase)

The same reaction in each source database:
- Rhea 11276: 4 hydroquinone + O2 = 4 benzosemiquinone + 2 H2O
- ModelSEED rxn36752 (p-diphenol oxidase; LACCASE-RXN.c.metaexp.BENZOSEMIQUINONE_HYDROQUINONE; benzenediol:oxygen oxidoreductase; laccase; urishiol oxidase; urushiol oxidase): O2 + 4 Quinol = 2 H2O + 4 p-Benzosemiquinone
